Organism: Sodalis glossinidius (strain morsitans)

Sub-pathway: UDP from UMP (UMPK route)
Step 1 of 1: Uridylate kinase, gene pyrH (SG1941), UniProt Q2NRK9, EC 2.7.4.22
  UMP + ATP = UDP + ADP [RHEA:24400]
  Regulation: Allosterically activated by GTP. Inhibited by UTP.
  Location: Cytoplasm
  Function: Catalyzes the reversible phosphorylation of UMP to UDP.
  Evidence for the pathway: by sequence model

Sub-pathway: CTP from UDP
Step 2 of 2: CTP synthase, gene pyrG (SG0512), UniProt Q2NVN8, EC 6.3.4.2
  UTP + L-glutamine + ATP + H2O = CTP + L-glutamate + ADP + phosphate + 2 H(+) [RHEA:26426]
  L-glutamine + H2O = L-glutamate + NH4(+) [RHEA:15889]
  UTP + NH4(+) + ATP = CTP + ADP + phosphate + 2 H(+) [RHEA:16597]
  Regulation: Allosterically activated by GTP, when glutamine is the substrate; GTP has no effect on the reaction when ammonia is the substrate. The allosteric effector GTP functions by stabilizing the protein conformation that binds the tetrahedral intermediate(s) formed during glutamine hydrolysis. Inhibited by the product CTP, via allosteric rather than competitive inhibition.
  Evidence for the pathway: by sequence model

Pathway: CTP biosynthesis via de novo pathway (pyrimidine metabolism) in Sodalis glossinidius (strain morsitans).
